Diisopentadecanoylphosphatidylglycerol (cpd15725) in ModelSEED biochemistry

formula C36H70O10P, charge -1, mass 693.0

Formed in:
- H2O + Diisopentadecanoylphosphatidylglycerophosphate <=> Phosphate + H+ + Diisopentadecanoylphosphatidylglycerol (rxn10268, EC 3.1.3.27)
Consumed in:
- 0.01816 phosphatidylethanolamine ditetradecanoyl + 0.07327 phosphatidylethanolamine dihexadecanoyl + 0.02483 phosphatidylethanolamine dioctadecanoyl + 0.005699 Phosphatidylglycerol ditetradecanoyl + 0.02308 Phosphatidylglycerol dihexadecanoyl + 0.007846 Phosphatidylglycerol dioctadecanoyl + 0.05369 Diisoheptadecanoylphosphatidylethanolamine + 0.1262 Dianteisoheptadecanoylphosphatidylethanolamine + 0.008684 Diisotetradecanoylphosphatidylethanolamine + 0.1459 Diisopentadecanoylphosphatidylethanolamine + 0.2473 Dianteisopentadecanoylphosphatidylethanolamine + 0.0341 Diisohexadecanoylphosphatidylethanolamine + 0.008709 Triglucosyl-1,2 dipalmitoylglycerol + 0.002095 Triglucosyl-1,2 dimyristoylglycerol + 0.003029 Triglucosyl-1,2 distearoylglycerol + 0.006468 Triglucosyl-1,2 diisoheptadecanoylglycerol + 0.0152 Triglucosyl-1,2 dianteisoheptadecanoylglycerol + 0.001002 Triglucosyl-1,2 diisotetradecanoylglycerol + 0.0171 Triglucosyl-1,2 diisopentadecanoylglycerol + 0.02897 Triglucosyl-1,2 dianteisopentadecanoylglycerol + 0.004053 Triglucosyl-1,2 diisohexadecanoylglycerol + 0.01694 Diisoheptadecanoylphosphatidylglycerol + 0.03982 Dianteisoheptadecanoylphosphatidylglycerol + 0.002726 Diisotetradecanoylphosphatidylglycerol + 0.04589 Diisopentadecanoylphosphatidylglycerol + 0.07776 Dianteisopentadecanoylphosphatidylglycerol + 0.01074 Diisohexadecanoylphosphatidylglycerol + 0.01447 Diglucosyl-1,2 dipalmitoylglycerol + 0.003517 Diglucosyl-1,2 dimyristoylglycerol + 0.004989 Diglucosyl-1,2 distearoylglycerol + 0.0107 Diglucosyl-1,2 diisoheptadecanoylglycerol + 0.02515 Diglucosyl-1,2 dianteisoheptadecanoylglycerol + 0.001682 Diglucosyl-1,2 diisotetradecanoylglycerol + 0.02855 Diglucosyl-1,2 diisopentadecanoylglycerol + 0.04838 Diglucosyl-1,2 dianteisopentadecanoylglycerol + 0.006735 Diglucosyl-1,2 diisohexadecanoylglycerol + 0.01119 Monoglucosyl-1,2 dipalmitoylglycerol + 0.00276 Monoglucosyl-1,2 dimyristoylglycerol + 0.003807 Monoglucosyl-1,2 distearoylglycerol + 0.008216 Monoglucosyl-1,2 diisoheptadecanoylglycerol + 0.01931 Monoglucosyl-1,2 dianteisoheptadecanoylglycerol + 0.00132 Monoglucosyl-1,2 diisotetradecanoylglycerol + 0.02224 Monoglucosyl-1,2 diisopentadecanoylglycerol + 0.03768 Monoglucosyl-1,2 dianteisopentadecanoylglycerol + 0.005208 Monoglucosyl-1,2 diisohexadecanoylglycerol + 0.002845 Palmitoyllysylphophatidylglycerol + 0.0006934 Myristoyllysylphophatidylglycerol + 0.0009777 Stearoyllysylphophatidylglycerol + 0.0021 Isoheptadecanoyllysylphophatidylglycerol + 0.004935 Anteisoheptadecanoyllysylphophatidylglycerol + 0.0003316 Isotetradecanoyllysylphophatidylglycerol + 0.005621 Isopentadecanoyllysylphophatidylglycerol + 0.009523 Anteisopentadecanoyllysylphophatidylglycerol + 0.001324 Isohexadecanoyllysylphophatidylglycerol + 0.0005977 Palmitoylcardiolipin (B. subtilis) + 0.0001484 Myristoylcardiolipin (B. subtilis) + 0.0002022 Stearoylcardiolipin (B. subtilis) + 0.0004375 Isoheptadecanoylcardiolipin (B. subtilis) + 0.001028 Anteisoheptadecanoylcardiolipin (B. subtilis) + 0.001192 Isopentadecanoylcardiolipin (B. subtilis) + 0.002019 Anteisopentadecanoylcardiolipin (B. subtilis) + 0.0002781 Isohexadecanoylcardiolipin (B. subtilis) <=> Lipid composition of B. subtilis (rxn10201)
- ATP + L-Lysine + Diisopentadecanoylphosphatidylglycerol <=> PPi + AMP + Isopentadecanoyllysylphophatidylglycerol (rxn10331)
- 2 Diisopentadecanoylphosphatidylglycerol <=> Glycerol + Isopentadecanoylcardiolipin (B. subtilis) (rxn10340)
- 6.06e-05 phosphatidylethanolamine ditetradecanoyl + 5.57e-05 phosphatidylethanolamine dihexadecanoyl + 5.15e-05 phosphatidylethanolamine dioctadecanoyl + 5.78e-05 Phosphatidylglycerol ditetradecanoyl + 5.33e-05 Phosphatidylglycerol dihexadecanoyl + 4.95e-05 Phosphatidylglycerol dioctadecanoyl + 5.35e-05 Diisoheptadecanoylphosphatidylethanolamine + 5.35e-05 Dianteisoheptadecanoylphosphatidylethanolamine + 6.06e-05 Diisotetradecanoylphosphatidylethanolamine + 5.8e-05 Diisopentadecanoylphosphatidylethanolamine + 5.8e-05 Dianteisopentadecanoylphosphatidylethanolamine + 5.57e-05 Diisohexadecanoylphosphatidylethanolamine + 5.14e-05 Diisoheptadecanoylphosphatidylglycerol + 5.14e-05 Dianteisoheptadecanoylphosphatidylglycerol + 5.78e-05 Diisotetradecanoylphosphatidylglycerol + 5.55e-05 Diisopentadecanoylphosphatidylglycerol + 5.55e-05 Dianteisopentadecanoylphosphatidylglycerol + 5.33e-05 Diisohexadecanoylphosphatidylglycerol + 2.85e-05 Palmitoylcardiolipin (B. subtilis) + 3.11e-05 Myristoylcardiolipin (B. subtilis) + 2.63e-05 Stearoylcardiolipin (B. subtilis) + 2.74e-05 Isoheptadecanoylcardiolipin (B. subtilis) + 2.74e-05 Anteisoheptadecanoylcardiolipin (B. subtilis) + 2.97e-05 Isopentadecanoylcardiolipin (B. subtilis) + 2.97e-05 Anteisopentadecanoylcardiolipin (B. subtilis) + 2.85e-05 Isohexadecanoylcardiolipin (B. subtilis) <=> Generic lipid content (rxn11921)
- 0.0003338 Diisoheptadecanoylphosphatidylglycerol + 0.0003759 Diisotetradecanoylphosphatidylglycerol + 0.0003608 Diisopentadecanoylphosphatidylglycerol + 0.0003467 Diisohexadecanoylphosphatidylglycerol <=> Isobranched phosphatidylglycerol (rxn12469)
- 0.0115188 Phosphatidylglycerol ditetradecanoyl + 0.0466491 Phosphatidylglycerol dihexadecanoyl + 0.0158583 Phosphatidylglycerol dioctadecanoyl + 0.0176025 Triglucosyl-1,2 dipalmitoylglycerol + 0.00423439 Triglucosyl-1,2 dimyristoylglycerol + 0.00612218 Triglucosyl-1,2 distearoylglycerol + 0.0130731 Triglucosyl-1,2 diisoheptadecanoylglycerol + 0.0307221 Triglucosyl-1,2 dianteisoheptadecanoylglycerol + 0.00202523 Triglucosyl-1,2 diisotetradecanoylglycerol + 0.0345623 Triglucosyl-1,2 diisopentadecanoylglycerol + 0.0585539 Triglucosyl-1,2 dianteisopentadecanoylglycerol + 0.00819188 Triglucosyl-1,2 diisohexadecanoylglycerol + 0.0342389 Diisoheptadecanoylphosphatidylglycerol + 0.0804838 Dianteisoheptadecanoylphosphatidylglycerol + 0.00550976 Diisotetradecanoylphosphatidylglycerol + 0.0927524 Diisopentadecanoylphosphatidylglycerol + 0.157168 Dianteisopentadecanoylphosphatidylglycerol + 0.0217076 Diisohexadecanoylphosphatidylglycerol + 0.0292466 Diglucosyl-1,2 dipalmitoylglycerol + 0.00710852 Diglucosyl-1,2 dimyristoylglycerol + 0.0100837 Diglucosyl-1,2 distearoylglycerol + 0.0216267 Diglucosyl-1,2 diisoheptadecanoylglycerol + 0.0508329 Diglucosyl-1,2 dianteisoheptadecanoylglycerol + 0.00339964 Diglucosyl-1,2 diisotetradecanoylglycerol + 0.057705 Diglucosyl-1,2 diisopentadecanoylglycerol + 0.0977851 Diglucosyl-1,2 dianteisopentadecanoylglycerol + 0.0136127 Diglucosyl-1,2 diisohexadecanoylglycerol + 0.0226171 Monoglucosyl-1,2 dipalmitoylglycerol + 0.00557848 Monoglucosyl-1,2 dimyristoylglycerol + 0.00769467 Monoglucosyl-1,2 distearoylglycerol + 0.0166061 Monoglucosyl-1,2 diisoheptadecanoylglycerol + 0.0390292 Monoglucosyl-1,2 dianteisoheptadecanoylglycerol + 0.00266797 Monoglucosyl-1,2 diisotetradecanoylglycerol + 0.0449513 Monoglucosyl-1,2 diisopentadecanoylglycerol + 0.0761584 Monoglucosyl-1,2 dianteisopentadecanoylglycerol + 0.0105264 Monoglucosyl-1,2 diisohexadecanoylglycerol + 0.00575028 Palmitoyllysylphophatidylglycerol + 0.00140149 Myristoyllysylphophatidylglycerol + 0.00197612 Stearoyllysylphophatidylglycerol + 0.0042445 Isoheptadecanoyllysylphophatidylglycerol + 0.00997457 Anteisoheptadecanoyllysylphophatidylglycerol + 0.000670226 Isotetradecanoyllysylphophatidylglycerol + 0.0113611 Isopentadecanoyllysylphophatidylglycerol + 0.0192478 Anteisopentadecanoyllysylphophatidylglycerol + 0.00267606 Isohexadecanoyllysylphophatidylglycerol + 0.00120806 Palmitoylcardiolipin (B. subtilis) + 0.000299945 Myristoylcardiolipin (B. subtilis) + 0.000408685 Stearoylcardiolipin (B. subtilis) + 0.00088427 Isoheptadecanoylcardiolipin (B. subtilis) + 0.00207778 Anteisoheptadecanoylcardiolipin (B. subtilis) + 0.00240926 Isopentadecanoylcardiolipin (B. subtilis) + 0.00408078 Anteisopentadecanoylcardiolipin (B. subtilis) + 0.000562093 Isohexadecanoylcardiolipin (B. subtilis) <=> Lipid composition of B. subtilis (rxn13568)